MNXR96194: UDP-GlcNAc:betaGal beta-1,3-N-acetylglucosaminyltransferase 3, Golgi apparatus

Reaction: UDP (MNXM1102128) + GM1alpha (MNXM736105) = UDP-alpha-D-galactose (MNXM1104754) + GM2alpha (MNXM164820)
Not balanced or not checked.
Compounds:
- UDP (MNXM1102128; chebi:58223), C9H11N2O12P2, charge -3, SMILES O=C1C=CN([C@@H]2O[C@H](COP(=O)([O-])OP(=O)([O-])[O-])[C@@H](O)[C@H]2O)C(=O)N1
- GM1alpha (MNXM736105; biggM:gm1a_cho)
- UDP-alpha-D-galactose (MNXM1104754; chebi:66914), C15H22N2O17P2, charge -2, SMILES O=C1C=CN([C@@H]2O[C@H](COP(=O)([O-])OP(=O)([O-])O[C@H]3O[C@H](CO)[C@H](O)[C@H](O)[C@H]3O)[C@@H](O)[C@H]2O)C(=O)N1
- GM2alpha (MNXM164820; keggG:G00130)

The same reaction in each source database:
- BiGG B3GNT37g_cho (UDP-GlcNAc:betaGal beta-1,3-N-acetylglucosaminyltransferase 3, Golgi apparatus): H+ + UDP C9H11N2O12P2 + GM1alpha = UDPgalactose + GM2alpha
